Organisms with evidence: not recorded in this copy
Source: MetaCyc
The source copy stores no step order; order and directions below are inferred from shared metabolites.

Steps:
1. geranylgeranyl diphosphate => terpentedienyl diphosphate (EC 5.5.1.15)
   enzyme: terpentedienyl-diphosphate synthase, gene not recorded; activated by Mg2+ (allosteric)
   enzyme: terpentedienyl-diphosphate synthase, encoded by cyc1
2. terpentedienyl diphosphate => terpentetriene + diphosphate (EC 4.2.3.36)
   enzyme: terpentetriene synthase, gene not recorded (protein terpentetriene synthase monomer); activated by Mg2+ (allosteric)
   enzyme: terpentetriene synthase, encoded by cyc2
3. terpentetriene + 3 oxygen => terpentecin
   no enzyme is linked to this step in the database

Genes (2): cyc1, cyc2

Pathway name: terpentecin biosynthesis

Identifier: PWY-5930
Pathway class: Antibiotic Biosynthesis
Expected taxonomic range: Kitasatospora
